Category: 7p15.2
Organism: Homo sapiens
Source: CancerGeneCensus, chr band

Members (5):
- HNRNPA2B1, HOXA11, HOXA13, HOXA9, JAZF1